MNXR182866: methanol:ferricytochrome-c oxidoreductase

Reaction: formaldehyde + 2 Reduced cytochrome cL = methanol + 2 an oxidized cytochrome cL
Not balanced or not checked.

The same reaction in each source database:
- ModelSEED rxn39283 (methanol:ferricytochrome-c oxidoreductase): Methanol + 2 Cytochrome cL = Formaldehyde + 2 H+ + 2 Reduced cytochrome cL
